A KEGG ortholog group

## Pathways
  Bacterial secretion system (map03070)
  Biofilm formation - Vibrio cholerae (map05111)

## Functional classification
  KEGG Orthology (KO) > Brite Hierarchies > Protein families: signaling and cellular processes > Secretion system
  Secretion system > Type II secretion system > General secretion pathway protein

The ortholog described above: general secretion pathway protein C
KEGG ortholog K02452
Symbol: gspC

## Genes in model organisms
  Escherichia coli K-12 MG1655: yghF, gspC
  Pseudomonas aeruginosa PAO1: PA0679, xphA, xcpP

## Cross-references
  COG: COG3031
  TC: 3.A.15

## References
  Reeves PJ et al. Molecular cloning and characterization of 13 out genes from Erwinia carotovora subspecies carotovora: genes encoding members of a general secretion pathway (GSP) widespread in gram-negative bacteria. Mol Microbiol 8:443-56 (1993) PMID:8326859
